Glycolysis/gluconeogenesis in Acetobacter pomorum
Subsystem of Ankrah2021 - Genome scale metabolic model of Drosophila gut microbe Acetobacter pomorum (BioModels MODEL2002040003), a genome-scale metabolic model of Acetobacter pomorum. It holds 13 reactions and 15 genes.

- D-Glucose 1-phosphate ⇌ D-Glucose 6-phosphate in the cytoplasm. Phosphoglucomutase (EC 5.4.2.6, 5.4.2.2), encoded by ApDm4_1885.
- D-Glucose 6-phosphate ⇌ D-Fructose 6-phosphate in the cytoplasm. Glucose-6-phosphate isomerase (EC 5.3.1.9), encoded by ApDm4_2315.
- beta-D-Glucose 6-phosphate ⇌ D-Fructose 6-phosphate in the cytoplasm. Glucose 6 phosphate isomerase (EC 5.3.1.9), encoded by ApDm4_2315.
- D-Glucose 6-phosphate ⇌ beta-D-Glucose 6-phosphate in the cytoplasm. Glucose 6 phosphate isomerase (EC 5.3.1.9), encoded by ApDm4_2315.
- D-Fructose 1,6-bisphosphate ⇌ Dihydroxyacetone phosphate + Glyceraldehyde 3-phosphate in the cytoplasm. Fructose-bisphosphate aldolase (EC 4.1.2.13), encoded by ApDm4_1772.
- Sedoheptulose 1,7-bisphosphate ⇌ Dihydroxyacetone phosphate + D-Erythrose 4-phosphate in the cytoplasm. Sedoheptulose 1,7-bisphosphate D-glyceraldehyde-3-phosphate-lyase (EC 4.1.2.13), encoded by ApDm4_1772.
- 3-Phospho-D-glyceroyl phosphate + ADP ⇌ 3-Phospho-D-glycerate + ATP in the cytoplasm. Phosphoglycerate kinase (EC 2.7.2.3), encoded by ApDm4_1850.
- 3-Phospho-D-glycerate ⇌ D-Glycerate 2-phosphate in the cytoplasm. Phosphoglycerate mutase (EC 5.4.2.11), encoded by ApDm4_0850.
- D-Glycerate 2-phosphate ⇌ H2O + Phosphoenolpyruvate in the cytoplasm. Enolase (EC 4.2.1.11), encoded by ApDm4_0722.
- ADP + H+ + Phosphoenolpyruvate → ATP + Pyruvate in the cytoplasm. Pyruvate kinase (EC 2.7.1.40), encoded by ApDm4_2711.
- Acetyl-CoA + CO2 + Reduced ferredoxin + H+ ⇌ CoA + Oxidized ferredoxin + Pyruvate in the cytoplasm. Pyruvate synthase (EC 1.2.7.1), encoded by ApDm4_0155.
- Ethanol + NAD+ ⇌ Acetaldehyde + H+ + NADH in the cytoplasm. Alcohol dehydrogenase (ethanol) (EC 1.1.1.1, 1.1.1.71, 1.2.1.10), encoded by ApDm4_2068 or ApDm4_1179 or ApDm4_1863 or ApDm4_0494 or ApDm4_0494 or ApDm4_2068 or ApDm4_1179 or ApDm4_1863.
- Acetaldehyde + H2O + NAD+ → Acetate + 2 H+ + NADH in the cytoplasm. Aldehyde dehydrogenase (acetaldehyde, NAD) (EC 1.2.1.3), encoded by ApDm4_1263 or ApDm4_1267 or ApDm4_0183.